Mir762 (MGI:MGI:3691607)
GO-CAM causal activity model. Organism: Mus musculus.

Annotated activities:
- Mir762 acts causally upstream of or within sensory perception of sound [PMID 23646144]
- Mir762 acts causally upstream of or within response to muscle activity [PMID 20086200]
- Mir762 acts causally upstream of or within cellular response to amino acid stimulus (occurs in liver) [PMID 20548288]
- Mir762 acts causally upstream of or within response to oxygen levels [PMID 18723672]